Ortholog: deoxyribokinase
KEGG ortholog K28747
Symbol: deoK
EC: 2.7.1.229

[Reactions catalysed]
- 2-Deoxy-D-ribose 5-phosphate + ADP <=> Deoxyribose + ATP (R02750)

[Pathways]
- Pentose phosphate pathway (map00030)
- Metabolic pathways (map01100)

[Functional classification]
- Enzymes > 2. Transferases > 2.7  Transferring phosphorus-containing groups > 2.7.1  Phosphotransferases with an alcohol group as acceptor > 2.7.1.229  deoxyribokinase

[Cross-references]
- COG: COG0524

[References]
- Tourneux L et al. Genetic and biochemical characterization of Salmonella enterica serovar typhi deoxyribokinase. J Bacteriol 182:869-73 (2000) PMID:10648508
